Complex: Dlg4-Grin2a-Grin2b-Pde10a complex
Organism: Mus musculus
Source: CORUM 5.0

Subunits:
1. Dlg4
2. Grin2a
3. Grin2b
4. Pde10a